Sarpogrelate
KEGG drug group DG01333

Class
* Blood modifier agent
* DG01950  Antithrombotic agent
* DG01712  Antiplatelet agent
* Metabolizing enzyme substrate
* DG01892  CYP1A2 substrate
* DG02919  CYP2B6 substrate
* DG01642  CYP2C9 substrate
* DG01639  CYP2C19 substrate
* DG01644  CYP2D6 substrate
* DG01633  CYP3A/CYP3A4 substrate
* DG02913  CYP3A4 substrate

Members
* D08508  Sarpogrelate (INN)
* D01624  Sarpogrelate hydrochloride (JP19)  <JP>
